MNXR167091: 7-epizingiberene synthase [(2Z,6Z)-farnesyl diphosphate cyclizing]

Reaction: 7-epizingiberene (MNXM114306) + diphosphate (MNXM11) = (2E,6E)-farnesyl diphosphate (MNXM1363833)
Mass and charge balanced.
Compounds:
- 7-epizingiberene (MNXM114306; chebi:71688), C15H24, charge 0, SMILES CC(C)=CCC[C@@H](C)[C@@H]1C=CC(C)=CC1
- diphosphate (MNXM11; chebi:33019), HO7P2, charge -3, SMILES [H]OP(=O)([O-])OP(=O)([O-])[O-]
- (2E,6E)-farnesyl diphosphate (MNXM1363833; chebi:175763), C15H25O7P2, charge -3, SMILES CC(C)=CCC/C(C)=C/CC/C(C)=C/COP(=O)([O-])OP(=O)([O-])[O-]
EC numbers: 4.2.3.142 (7-epizingiberene synthase [(2Z,6Z)-farnesyl diphosphate cyclizing])

The same reaction in each source database:
- Rhea 35747: (2E,6E)-farnesyl diphosphate = 7-epizingiberene + diphosphate
